2-deoxy-D-ribose 1-phosphate degradation in Bacillus cereus (strain ATCC 10987 / NRS 248)

Class: Carbohydrate degradation

Sub-pathway: D-glyceraldehyde 3-phosphate and acetaldehyde from 2-deoxy-alpha-D-ribose 1-phosphate
Step 1 of 2: Phosphopentomutase, gene deoB (BCE_4156), UniProt Q731L0, EC 5.4.2.7
  2-deoxy-alpha-D-ribose 1-phosphate = 2-deoxy-D-ribose 5-phosphate [RHEA:27658]
  alpha-D-ribose 1-phosphate = D-ribose 5-phosphate [RHEA:18793]
  Cofactors: Mn(2+)
  Location: Cytoplasm
  Evidence for the pathway: by sequence model
Step 2 of 2: Deoxyribose-phosphate aldolase, gene deoC (BCE_1975), UniProt Q73A11, EC 4.1.2.4
  2-deoxy-D-ribose 5-phosphate = D-glyceraldehyde 3-phosphate + acetaldehyde [RHEA:12821]
  Location: Cytoplasm
  Evidence for the pathway: by sequence model
